ytsD
Bacillus subtilis 168, DBTBS 4.1

Genes
Genes Synonyms Direction Genome position Function COG ID
ytsD bceB - 3108446..3110386

 

Operon evidence: Genome analysis; downstream gene is on the opposite strand
Reference: Lapidus A, et al. (1997), Genbank AF008220

Promoters

No Data

Terminator

Terminator sequence Absolute position Position from stop codon Free energy [kcal/mol] Downstream of
AAAAAGCTCCAGACATTCTGGAGCTTTTTGTTTATCGTT
     >>>>>>>>   <<<<<<<<
3109368..3109386
-940..-922
-14.9
ytsD
